A compound

Properties
- Formula: C15H24O
- Exact mass: 220.1827
- Mol weight: 220.35

Reactions
- this compound + 2 [Reduced NADPH---hemoprotein reductase] + 2 Oxygen <=> Germacrene A acid + 2 [Oxidized NADPH---hemoprotein reductase] + 3 H2O (R09548, EC 1.14.14.95, 1.1.1.314)
- (+)-Germacrene A + [Reduced NADPH---hemoprotein reductase] + Oxygen <=> this compound + [Oxidized NADPH---hemoprotein reductase] + H2O (R09549, EC 1.14.14.95, 1.14.13.123)
- this compound + [Reduced NADPH---hemoprotein reductase] + Oxygen <=> Germacra-1(10),4,11(13)-trien-12-al + [Oxidized NADPH---hemoprotein reductase] + 2 H2O (R12129, EC 1.14.14.95)

Pathways
- Sesquiterpenoid and triterpenoid biosynthesis (map00909)
- Biosynthesis of secondary metabolites (map01110)

Classification
- Phytochemical compounds > Terpenoids > Sesquiterpenoids (C15) > Germacrenes

The compound described above: Germacra-1(10),4,11(13)-trien-12-ol
KEGG compound C19676

Cross-references
- PubChem: 135626144
